Testosterone enanthate
Organism: Homo sapiens

Receptors in cell-cell communication lists:
1. AR (Androgen receptor): listed by MetaLinksDB; metabolite activation; score 838